L-methionine biosynthesis via salvage pathway in Alkalilimnicola ehrlichii (strain ATCC BAA-1101 / DSM 17681 / MLHE-1)

Class: Amino-acid biosynthesis

Sub-pathway: L-methionine from S-methyl-5-thio-alpha-D-ribose 1-phosphate
Step 1 of 6: Methylthioribose-1-phosphate isomerase, gene mtnA (Mlg_0913), UniProt Q0AA70, EC 5.3.1.23
  5-(methylsulfanyl)-alpha-D-ribose 1-phosphate = 5-(methylsulfanyl)-D-ribulose 1-phosphate [RHEA:19989]
  Function: Catalyzes the interconversion of methylthioribose-1-phosphate (MTR-1-P) into methylthioribulose-1-phosphate (MTRu-1-P).
  Evidence for the pathway: by sequence model
